a hepta-acylated core oligosaccharide lipid A (E. coli K-12 type) (cpd44389) in ModelSEED biochemistry

formula C178H312N2O90P4, charge -10, mass 4044.277; SMILES CCCCCCCCCCCCCCCC(=O)O[C@H](CCCCCCCCCCC)CC(=O)N[C@H]1[C@@H](OP(=O)([O-])[O-])O[C@H](CO[C@@H]2O[C@H](CO[C@]3(C(=O)[O-])C[C@@H](O[C@]4(C(=O)[O-])C[C@@H](O)[C@@H](O)[C@@H]([C@H](O)CO)O4)[C@@H](O[C@H]4O[C@H]([C@@H](O)CO)[C@@H](OP(=O)([O-])[O-])[C@H](O[C@@H]5O[C@H]([C@H](O)CO[C@H]6O[C@H]([C@@H](O)CO)[C@@H](O)[C@H](O)[C@@H]6O)[C@@H](OP(=O)([O-])[O-])[C@H](O[C@H]6O[C@H](CO[C@H]7O[C@H](CO)[C@H](O)[C@H](O)[C@H]7O)[C@@H](O)[C@H](O[C@H]7O[C@H](CO)[C@@H](O)[C@H](O)[C@H]7O[C@H]7O[C@H](CO[C@H]8O[C@H]([C@@H](O)CO)[C@@H](O)[C@H](O)[C@@H]8O)[C@@H](O)[C@H](O)[C@H]7O)[C@H]6O)[C@@H]5O)[C@@H]4O)[C@@H]([C@H](O)CO)O3)[C@@H](OP(=O)([O-])[O-])[C@H](OC(=O)C[C@@H](CCCCCCCCCCC)OC(=O)CCCCCCCCCCCCC)[C@H]2NC(=O)C[C@@H](CCCCCCCCCCC)OC(=O)CCCCCCCCCCC)[C@@H](O)[C@@H]1OC(=O)C[C@H](O)CCCCCCCCCCC; InChIKey HBSJMYYJOHZZNK-YCGRLTLFSA-D

Synonyms: hepta-acylated lipopolysaccharide; palmitoylated lipopolysaccharide

MetaCyc a-hepta-acylated-core-oligosaccharide-li

Formed in:
- core oligosaccharide-lipid A (E. coli K-12 core type) (no GlcNAc) + a 1-palmitoyl-2-acyl-sn-glycerol 3-phosphate <=> 2-Acyl-sn-glycerol-3-phosphates + a hepta-acylated core oligosaccharide lipid A (E. coli K-12 type) (rxn57250)
- core oligosaccharide-lipid A (E. coli K-12 core type) (no GlcNAc) + a 1-palmitoyl-2-acyl-phosphatidylserine <=> a 2-acyl-sn-glycero-3-phospho-L-serine + a hepta-acylated core oligosaccharide lipid A (E. coli K-12 type) (rxn57577)
- core oligosaccharide-lipid A (E. coli K-12 core type) (no GlcNAc) + 1-hexadecanoyl-2-acyl-sn-glycero-3-phosphoethanolamine <=> 2-ACYL-GPE + a hepta-acylated core oligosaccharide lipid A (E. coli K-12 type) (rxn59393)
- core oligosaccharide-lipid A (E. coli K-12 core type) (no GlcNAc) + a 1-palmitoyl-2-acyl-phosphatidylglycerol <=> 2-acyl-sn-glycero-3-phospho-(1'-sn-glycerol) + a hepta-acylated core oligosaccharide lipid A (E. coli K-12 type) (rxn60199)